RHEA:42748: 16S rRNA (cytosine(967)-C(5))-methyltransferase

Enzyme classification: EC 2.1.1.176, 16S rRNA (cytosine(967)-C(5))-methyltransferase
Equation: cytidine(967) in 16S rRNA + S-adenosyl-L-methionine = 5-methylcytidine(967) in 16S rRNA + S-adenosyl-L-homocysteine + H(+)
Left side:
- cytidine(967) in 16S rRNA: GENERIC:10220; reactive part CMP residue (CHEBI:82748, position 967)
- S-adenosyl-L-methionine [S-adenosyl-L-methionine zwitterion]: CHEBI:59789; formula C15H23N6O5S, charge 1; SMILES C[S+](CC[C@H]([NH3+])C(=O)[O-])C[C@H]1O[C@@H](n2cnc3c(N)ncnc32)[C@H](O)[C@@H]1O
Right side:
- 5-methylcytidine(967) in 16S rRNA: GENERIC:10219; reactive part 5-methylcytidine 5'-phosphate residue (CHEBI:74483, position 967)
- S-adenosyl-L-homocysteine [S-adenosyl-L-homocysteine zwitterion]: CHEBI:57856; formula C14H20N6O5S, charge 0; SMILES Nc1ncnc2c1ncn2[C@@H]1O[C@H](CSCC[C@H]([NH3+])C(=O)[O-])[C@@H](O)[C@H]1O
- H(+) [hydron]: CHEBI:15378; formula H, charge 1; SMILES [H+]
Reaction SMILES (left to right): *O[C@H]1[C@@H](O)[C@H](N2C=CC(N)=NC2=O)O[C@@H]1COP(*)(=O)[O-].C[S+](CC[C@H]([NH3+])C(=O)[O-])C[C@H]1O[C@@H](N2C=NC3=C2N=CN=C3N)[C@H](O)[C@@H]1O>>*O[C@H]1[C@@H](O)[C@H](N2C=C(C)C(N)=NC2=O)O[C@@H]1COP(*)(=O)[O-].NC1=NC=NC2=C1N=CN2[C@@H]1O[C@H](CSCC[C@H]([NH3+])C(=O)[O-])[C@@H](O)[C@H]1O.[H+]
Status: approved, chemically balanced.
Cross-references: EcoCyc RXN-11591; MetaCyc RXN-11591
Specific form of: a cytidine in rRNA + S-adenosyl-L-methionine = a 5-methylcytidine in rRNA + S-adenosyl-L-homocysteine + H(+) (RHEA:61484)

Enzymes curated in Swiss-Prot (84 proteins, 84 organisms):
- Escherichia coli (strain K12): rsmB, Ribosomal RNA small subunit methyltransferase B (P36929; physiological direction left-to-right; experimental; PMID:10026269, PMID:10194318)
- Thermus thermophilus (strain ATCC 27634 / DSM 579 / HB8): rsmB, Ribosomal RNA small subunit methyltransferase B (Q5SK01; experimental; PMID:20558545)
- Bacillus subtilis (strain 168): rsmB, Probable ribosomal RNA small subunit methyltransferase B (P94464; by similarity)
- Citrobacter koseri (strain ATCC BAA-895 / CDC 4225-83 / SGSC4696): rsmB, Ribosomal RNA small subunit methyltransferase B (A8AQI3; by sequence model)
- Coxiella burnetii (strain RSA 493 / Nine Mile phase I): rsmB, Probable ribosomal RNA small subunit methyltransferase B (P45679; by similarity)
- Cronobacter sakazakii (strain ATCC BAA-894) (Enterobacter sakazakii): rsmB, Ribosomal RNA small subunit methyltransferase B (A7MPE7; by sequence model)
- Enterobacter sp. (strain 638): rsmB, Ribosomal RNA small subunit methyltransferase B (A4WF97; by sequence model)
- Erwinia tasmaniensis (strain DSM 17950 / CFBP 7177 / CIP 109463 / NCPPB 4357 / Et1/99): rsmB, Ribosomal RNA small subunit methyltransferase B (B2VK95; by sequence model)
- Escherichia coli (strain 55989 / EAEC): rsmB, Ribosomal RNA small subunit methyltransferase B (B7LHZ0; by sequence model)
- Escherichia coli (strain ATCC 8739 / DSM 1576 / NBRC 3972 / NCIMB 8545 / WDCM 00012 / Crooks): rsmB, Ribosomal RNA small subunit methyltransferase B (B1IQ11; by sequence model)
- Escherichia coli (strain K12 / DH10B): rsmB, Ribosomal RNA small subunit methyltransferase B (B1X6E1; by sequence model)
- Escherichia coli (strain K12 / MC4100 / BW2952): rsmB, Ribosomal RNA small subunit methyltransferase B (C4ZUE3; by sequence model)
- Escherichia coli (strain SE11): rsmB, Ribosomal RNA small subunit methyltransferase B (B6I202; by sequence model)
- Escherichia coli (strain SMS-3-5 / SECEC): rsmB, Ribosomal RNA small subunit methyltransferase B (B1LGP5; by sequence model)
- Escherichia coli (strain UTI89 / UPEC): rsmB, Ribosomal RNA small subunit methyltransferase B (Q1R644; by sequence model)
- Escherichia coli O127:H6 (strain E2348/69 / EPEC): rsmB, Ribosomal RNA small subunit methyltransferase B (B7UK12; by sequence model)
- Escherichia coli O139:H28 (strain E24377A / ETEC): rsmB, Ribosomal RNA small subunit methyltransferase B (A7ZSH7; by sequence model)
- Escherichia coli O157:H7: rsmB, Ribosomal RNA small subunit methyltransferase B (Q8XEE5; by sequence model)
- Escherichia coli O157:H7 (strain EC4115 / EHEC): rsmB, Ribosomal RNA small subunit methyltransferase B (B5YT08; by sequence model)
- Escherichia coli O17:K52:H18 (strain UMN026 / ExPEC): rsmB, Ribosomal RNA small subunit methyltransferase B (B7NDR0; by sequence model)
- Escherichia coli O1:K1 / APEC: rsmB, Ribosomal RNA small subunit methyltransferase B (A1AGI0; by sequence model)
- Escherichia coli O45:K1 (strain S88 / ExPEC): rsmB, Ribosomal RNA small subunit methyltransferase B (B7MCQ4; by sequence model)
- Escherichia coli O6:H1 (strain CFT073 / ATCC 700928 / UPEC): rsmB, Ribosomal RNA small subunit methyltransferase B (Q8FD12; by sequence model)
- Escherichia coli O6:K15:H31 (strain 536 / UPEC): rsmB, Ribosomal RNA small subunit methyltransferase B (Q0TCH3; by sequence model)
- Escherichia coli O7:K1 (strain IAI39 / ExPEC): rsmB, Ribosomal RNA small subunit methyltransferase B (B7NLK8; by sequence model)
- Escherichia coli O8 (strain IAI1): rsmB, Ribosomal RNA small subunit methyltransferase B (B7M0Z4; by sequence model)
- Escherichia coli O81 (strain ED1a): rsmB, Ribosomal RNA small subunit methyltransferase B (B7N0S9; by sequence model)
- Escherichia coli O9:H4 (strain HS): rsmB, Ribosomal RNA small subunit methyltransferase B (A8A593; by sequence model)
- Escherichia fergusonii (strain ATCC 35469 / DSM 13698 / CCUG 18766 / IAM 14443 / JCM 21226 / LMG 7866 / NBRC 102419 / NCTC 12128 / CDC 0568-73): rsmB, Ribosomal RNA small subunit methyltransferase B (B7LRQ5; by sequence model)
- Haemophilus ducreyi (strain 35000HP / ATCC 700724): rsmB, Ribosomal RNA small subunit methyltransferase B (Q7VKC4)
- Haemophilus influenzae (strain ATCC 51907 / DSM 11121 / KW20 / Rd): rsmB, Ribosomal RNA small subunit methyltransferase B (P44788)
- Klebsiella pneumoniae subsp. pneumoniae (strain ATCC 700721 / MGH 78578): rsmB, Ribosomal RNA small subunit methyltransferase B (A6TEU2; by sequence model)
- Klebsiella variicola (strain 342) (Klebsiella pneumoniae): rsmB, Ribosomal RNA small subunit methyltransferase B (B5XNC2; by sequence model)
- Pasteurella multocida (strain Pm70): rsmB, Ribosomal RNA small subunit methyltransferase B (Q9CKP7)
- Pectobacterium atrosepticum (strain SCRI 1043 / ATCC BAA-672) (Erwinia carotovora subsp. atroseptica): rsmB, Ribosomal RNA small subunit methyltransferase B (Q6D000; by sequence model)
- Pectobacterium carotovorum subsp. carotovorum (strain PC1): rsmB, Ribosomal RNA small subunit methyltransferase B (C6DFR7; by sequence model)
- Photorhabdus laumondii subsp. laumondii (strain DSM 15139 / CIP 105565 / TT01) (Photorhabdus luminescens subsp. laumondii): rsmB, Ribosomal RNA small subunit methyltransferase B (Q7MYI0; by sequence model)
- Proteus mirabilis (strain HI4320): rsmB, Ribosomal RNA small subunit methyltransferase B (B4F1L5; by sequence model)
- Pseudomonas aeruginosa (strain ATCC 15692 / DSM 22644 / CIP 104116 / JCM 14847 / LMG 12228 / 1C / PRS 101 / PAO1): rsmB, Ribosomal RNA small subunit methyltransferase B (Q9I7A9)
- Pseudomonas putida (strain ATCC 47054 / DSM 6125 / CFBP 8728 / NCIMB 11950 / KT2440): rsmB, Ribosomal RNA small subunit methyltransferase B (Q88RR3)
- Pseudomonas syringae pv. tomato (strain ATCC BAA-871 / DC3000): rsmB, Ribosomal RNA small subunit methyltransferase B (Q88B41)
- Salmonella agona (strain SL483): rsmB, Ribosomal RNA small subunit methyltransferase B (B5F7R5; by sequence model)
- Salmonella arizonae (strain ATCC BAA-731 / CDC346-86 / RSK2980): rsmB, Ribosomal RNA small subunit methyltransferase B (A9MN78; by sequence model)
- Salmonella choleraesuis (strain SC-B67): rsmB, Ribosomal RNA small subunit methyltransferase B (Q57J62; by sequence model)
- Salmonella dublin (strain CT_02021853): rsmB, Ribosomal RNA small subunit methyltransferase B (B5FJI4; by sequence model)
- Salmonella enteritidis PT4 (strain P125109): rsmB, Ribosomal RNA small subunit methyltransferase B (B5R1E5; by sequence model)
- Salmonella gallinarum (strain 287/91 / NCTC 13346): rsmB, Ribosomal RNA small subunit methyltransferase B (B5RH47; by sequence model)
- Salmonella heidelberg (strain SL476): rsmB, Ribosomal RNA small subunit methyltransferase B (B4TJX9; by sequence model)
- Salmonella newport (strain SL254): rsmB, Ribosomal RNA small subunit methyltransferase B (B4SUR0; by sequence model)
- Salmonella paratyphi A (strain AKU_12601): rsmB, Ribosomal RNA small subunit methyltransferase B (B5BGV5; by sequence model)
- Salmonella paratyphi A (strain ATCC 9150 / SARB42): rsmB, Ribosomal RNA small subunit methyltransferase B (Q5PIT6; by sequence model)
- Salmonella paratyphi B (strain ATCC BAA-1250 / SPB7): rsmB, Ribosomal RNA small subunit methyltransferase B (A9N8B3; by sequence model)
- Salmonella paratyphi C (strain RKS4594): rsmB, Ribosomal RNA small subunit methyltransferase B (C0PZV1; by sequence model)
- Salmonella schwarzengrund (strain CVM19633): rsmB, Ribosomal RNA small subunit methyltransferase B (B4TXB2; by sequence model)
- Salmonella typhi: rsmB, Ribosomal RNA small subunit methyltransferase B (Q8Z1X1; by sequence model)
- Salmonella typhimurium (strain LT2 / SGSC1412 / ATCC 700720): rsmB, Ribosomal RNA small subunit methyltransferase B (Q8ZLM5; by sequence model)
- Serratia proteamaculans (strain 568): rsmB, Ribosomal RNA small subunit methyltransferase B (A8GKG7; by sequence model)
- Shewanella oneidensis (strain ATCC 700550 / JCM 31522 / CIP 106686 / LMG 19005 / NCIMB 14063 / MR-1): rsmB, Ribosomal RNA small subunit methyltransferase B (Q8EKR0)
- Shigella boydii serotype 18 (strain CDC 3083-94 / BS512): rsmB, Ribosomal RNA small subunit methyltransferase B (B2U2Q6; by sequence model)
- Shigella boydii serotype 4 (strain Sb227): rsmB, Ribosomal RNA small subunit methyltransferase B (Q31VY8; by sequence model)
- Shigella dysenteriae serotype 1 (strain Sd197): rsmB, Ribosomal RNA small subunit methyltransferase B (Q32B61; by sequence model)
- Shigella flexneri: rsmB, Ribosomal RNA small subunit methyltransferase B (Q7UBD3; by sequence model)
- Shigella flexneri serotype 5b (strain 8401): rsmB, Ribosomal RNA small subunit methyltransferase B (Q0T014; by sequence model)
- Shigella sonnei (strain Ss046): rsmB, Ribosomal RNA small subunit methyltransferase B (Q3YWX1; by sequence model)
- Sodalis glossinidius (strain morsitans): rsmB, Ribosomal RNA small subunit methyltransferase B (Q2NQQ2; by sequence model)
- Synechocystis sp. (strain ATCC 27184 / PCC 6803 / Kazusa): rsmB, Probable ribosomal RNA small subunit methyltransferase B (P72943; by similarity)
- Vibrio cholerae serotype O1 (strain ATCC 39315 / El Tor Inaba N16961): rsmB, Ribosomal RNA small subunit methyltransferase B (Q9KVU5)
- Vibrio parahaemolyticus serotype O3:K6 (strain RIMD 2210633): rsmB, Ribosomal RNA small subunit methyltransferase B (Q87KD3)
- Vibrio vulnificus (strain CMCP6): rsmB, Ribosomal RNA small subunit methyltransferase B (Q8DDE5)
- Vibrio vulnificus (strain YJ016): rsmB, Ribosomal RNA small subunit methyltransferase B (Q7MGK4)
- Xanthomonas campestris pv. campestris (strain ATCC 33913 / DSM 3586 / NCPPB 528 / LMG 568 / P 25): rsmB, Ribosomal RNA small subunit methyltransferase B (Q8P4G1)
- Xanthomonas citri pv. citri (strain 306): rsmB, Ribosomal RNA small subunit methyltransferase B (Q8PG22)
- Xylella fastidiosa (strain 9a5c): rsmB, Ribosomal RNA small subunit methyltransferase B (Q9PEV0)
- Xylella fastidiosa (strain Temecula1 / ATCC 700964): rsmB, Ribosomal RNA small subunit methyltransferase B (Q87AR1)
- Yersinia enterocolitica serotype O:8 / biotype 1B (strain NCTC 13174 / 8081): rsmB, Ribosomal RNA small subunit methyltransferase B (A1JRZ3; by sequence model)
- Yersinia pestis: rsmB, Ribosomal RNA small subunit methyltransferase B (Q8ZJ81; by sequence model)
- Yersinia pestis (strain Pestoides F): rsmB, Ribosomal RNA small subunit methyltransferase B (A4TH21; by sequence model)
- Yersinia pestis bv. Antiqua (strain Angola): rsmB, Ribosomal RNA small subunit methyltransferase B (A9R925; by sequence model)
- Yersinia pestis bv. Antiqua (strain Antiqua): rsmB, Ribosomal RNA small subunit methyltransferase B (Q1C2X7; by sequence model)
- Yersinia pestis bv. Antiqua (strain Nepal516): rsmB, Ribosomal RNA small subunit methyltransferase B (Q1CCX4; by sequence model)
- Yersinia pseudotuberculosis serotype I (strain IP32953): rsmB, Ribosomal RNA small subunit methyltransferase B (Q664V2; by sequence model)
- Yersinia pseudotuberculosis serotype IB (strain PB1/+): rsmB, Ribosomal RNA small subunit methyltransferase B (B2K506; by sequence model)
- Yersinia pseudotuberculosis serotype O:1b (strain IP 31758): rsmB, Ribosomal RNA small subunit methyltransferase B (A7FNK4; by sequence model)
- Yersinia pseudotuberculosis serotype O:3 (strain YPIII): rsmB, Ribosomal RNA small subunit methyltransferase B (B1JJH6; by sequence model)

Literature: PMID:10194318, PMID:10026269
